Ligand: 5HT (made or released through TPH1+TPH2+DDC+SLC18A1+SLC18A2)
Organism: Homo sapiens

Receptors in cell-cell communication lists:
HTR1A (5-hydroxytryptamine receptor 1A): listed by NeuronChatDB; Neurotransmitter
HTR1B (5-hydroxytryptamine receptor 1B): listed by NeuronChatDB; Neurotransmitter
HTR1D (5-hydroxytryptamine receptor 1D): listed by NeuronChatDB; Neurotransmitter
HTR1E (5-hydroxytryptamine receptor 1E): listed by NeuronChatDB; Neurotransmitter
HTR1F (5-hydroxytryptamine receptor 1F): listed by NeuronChatDB; Neurotransmitter
HTR2A (5-hydroxytryptamine receptor 2A): listed by NeuronChatDB; Neurotransmitter
HTR2B (5-hydroxytryptamine receptor 2B): listed by NeuronChatDB; Neurotransmitter
HTR2C (5-hydroxytryptamine receptor 2C): listed by NeuronChatDB; Neurotransmitter
HTR3A (5-hydroxytryptamine receptor 3A): listed by NeuronChatDB; Neurotransmitter
HTR3B (5-hydroxytryptamine receptor 3B): listed by NeuronChatDB; Neurotransmitter
HTR3C (5-hydroxytryptamine receptor 3C): listed by NeuronChatDB; Neurotransmitter
HTR3D (5-hydroxytryptamine receptor 3D): listed by NeuronChatDB; Neurotransmitter
HTR3E (5-hydroxytryptamine receptor 3E): listed by NeuronChatDB; Neurotransmitter
HTR4 (5-hydroxytryptamine receptor 4): listed by NeuronChatDB; Neurotransmitter
HTR5A (5-hydroxytryptamine receptor 5A): listed by NeuronChatDB; Neurotransmitter
HTR6 (5-hydroxytryptamine receptor 6): listed by NeuronChatDB; Neurotransmitter
HTR7 (5-hydroxytryptamine receptor 7): listed by NeuronChatDB; Neurotransmitter